Reaction: amicoumacin 2-phosphate phosphohydrolase
KEGG reaction R12531

[Equation]
Amicoumacin A 2-phosphate + H2O <=> Amicoumacin A + Orthophosphate

[Compounds]
- H2O (C00001, H2O)
- Orthophosphate (C00009, H3PO4)
- Amicoumacin A (C22231, C20H29N3O7)
- Amicoumacin A 2-phosphate (C22232, C20H30N3O10P)

[Enzymes]
- amicoumacin phosphatase (EC 3.1.3.107)

[Cross-references]
- RHEA: 15596
